2-amino-3-(4'-N,N-bis(2-chloroethyl)amino)phenylpropionic acid N-oxide
Homo sapiens, Comparative Toxicogenomics Database, MeSH C492908

Interactions in context:
- 2-amino-3-(4'-N,N-bis(2-chloroethyl)amino)phenylpropionic acid N-oxide inhibits the reaction [nickel chloride results in increased expression of CXCL8 mRNA] (PMID 29355601)
- 2-amino-3-(4'-N,N-bis(2-chloroethyl)amino)phenylpropionic acid N-oxide inhibits the reaction [nickel chloride results in increased expression of CXCL8 protein] (PMID 29355601)
- 2-amino-3-(4'-N,N-bis(2-chloroethyl)amino)phenylpropionic acid N-oxide inhibits the reaction [sodium arsenate results in increased expression of EPO mRNA] (PMID 36513130)
- 2-amino-3-(4'-N,N-bis(2-chloroethyl)amino)phenylpropionic acid N-oxide inhibits the reaction [sodium arsenate results in increased expression of EPO protein] (PMID 36513130)
- 2-amino-3-(4'-N,N-bis(2-chloroethyl)amino)phenylpropionic acid N-oxide inhibits the reaction [nickel chloride results in increased expression of and results in increased activity of HIF1A protein] (PMID 33596451)
- 2-amino-3-(4'-N,N-bis(2-chloroethyl)amino)phenylpropionic acid N-oxide inhibits the reaction [nickel chloride results in increased expression of HK2 mRNA] (PMID 33596451)
- 2-amino-3-(4'-N,N-bis(2-chloroethyl)amino)phenylpropionic acid N-oxide inhibits the reaction [nickel chloride results in increased expression of LDHA mRNA] (PMID 33596451)
- 2-amino-3-(4'-N,N-bis(2-chloroethyl)amino)phenylpropionic acid N-oxide inhibits the reaction [nickel chloride results in increased expression of SLC2A1 mRNA] (PMID 33596451)

Effects on cell and tissue processes:
- [2-amino-3-(4'-N,N-bis(2-chloroethyl)amino)phenylpropionic acid N-oxide co-treated with sodium arsenate] results in increased autophagy, in Hep G2 Cells (PMID 36513130)
- [[2-amino-3-(4'-N,N-bis(2-chloroethyl)amino)phenylpropionic acid N-oxide co-treated with sodium arsenate] results in increased autophagy] which results in increased protein lipidation, in Hep G2 Cells (PMID 36513130)
- 2-amino-3-(4'-N,N-bis(2-chloroethyl)amino)phenylpropionic acid N-oxide inhibits the reaction [nickel chloride results in increased lactic acid secretion], in Fibroblasts, Cell Line (PMID 33596451)
